A compound

[Properties]
* Formula: C9H10O3
* Exact mass: 166.0630
* Mol weight: 166.17

[Reactions]
* 1,2-Bis(3,4-dimethoxyphenyl)propane-1,3-diol + Hydrogen peroxide <=> this compound + 1-(3,4-Dimethoxyphenyl)ethane-1,2-diol + H2O (R04461, EC 1.11.1.14)
* 1-(3,4-Dimethoxyphenyl)-2-(2-methoxyphenoxy)propane-1,3-diol + Hydrogen peroxide <=> this compound + o-Methoxyphenol + Glycolaldehyde + H2O (R11501, EC 1.11.1.14)

The compound described above: Veratraldehyde
KEGG compound C02201
Also called: Veratric aldehyde; 3,4-Dimethoxybenzaldehyde

[Cross-references]
* CAS: 120-14-9
* PubChem: 5269
* ChEBI: 17098
* J-GLOBAL: J9.907D
